Pyridoxine 5'-phosphate biosynthesis in Pseudomonas syringae pv. tomato (strain ATCC BAA-871 / DC3000)

Class: Cofactor biosynthesis

Sub-pathway: pyridoxine 5'-phosphate from D-erythrose 4-phosphate
Step 2 of 5: Erythronate-4-phosphate dehydrogenase, gene pdxB (PSPTO_2019), UniProt Q884R9, EC 1.1.1.290
  4-phospho-D-erythronate + NAD(+) = (R)-3-hydroxy-2-oxo-4-phosphooxybutanoate + NADH + H(+) [RHEA:18829]
  Location: Cytoplasm
  Function: Catalyzes the oxidation of erythronate-4-phosphate to 3-hydroxy-2-oxo-4-phosphonooxybutanoate.
  Evidence for the pathway: by sequence model
Step 3 of 5: Phosphoserine aminotransferase, gene serC (PSPTO_1746), UniProt Q885T5, EC 2.6.1.52
  O-phospho-L-serine + 2-oxoglutarate = 3-phosphooxypyruvate + L-glutamate [RHEA:14329]
  4-(phosphooxy)-L-threonine + 2-oxoglutarate = (R)-3-hydroxy-2-oxo-4-phosphooxybutanoate + L-glutamate [RHEA:16573]
  Cofactors: pyridoxal 5'-phosphate
  Location: Cytoplasm
  Function: Catalyzes the reversible conversion of 3-phosphohydroxypyruvate to phosphoserine and of 3-hydroxy-2-oxo-4-phosphonooxybutanoate to phosphohydroxythreonine.
  Evidence for the pathway: by sequence model
Step 4 of 5: 4-hydroxythreonine-4-phosphate dehydrogenase, gene pdxA (PSPTO_0552), UniProt Q88A45, EC 1.1.1.262
  4-(phosphooxy)-L-threonine + NAD(+) = 3-amino-2-oxopropyl phosphate + CO2 + NADH [RHEA:32275]
  Cofactors: Zn(2+), Mg(2+), Co(2+)
  Location: Cytoplasm
  Function: Catalyzes the NAD(P)-dependent oxidation of 4-(phosphooxy)-L-threonine (HTP) into 2-amino-3-oxo-4-(phosphooxy)butyric acid which spontaneously decarboxylates to form 3-amino-2-oxopropyl phosphate (AHAP).
  Evidence for the pathway: by sequence model
Step 5 of 5: Pyridoxine 5'-phosphate synthase, gene pdxJ (PSPTO_4214), UniProt Q87XG4, EC 2.6.99.2
  3-amino-2-oxopropyl phosphate + 1-deoxy-D-xylulose 5-phosphate = pyridoxine 5'-phosphate + phosphate + 2 H2O + H(+) [RHEA:15265]
  Location: Cytoplasm
  Function: Catalyzes the complicated ring closure reaction between the two acyclic compounds 1-deoxy-D-xylulose-5-phosphate (DXP) and 3-amino-2-oxopropyl phosphate (1-amino-acetone-3-phosphate or AAP) to form pyridoxine 5'-phosphate (PNP) and inorganic phosphate.
  Evidence for the pathway: by sequence model
